Automatic matches of the figure's words to Homo sapiens gene names (unchecked): CTNNB1, JUN, TH

Caption: Platelet-derived growth factor (PDGF)-mediated pathological signaling mechanisms in Parkinson’s disease (www.figdraw.com). The binding of PDGF ligands and receptors can activate the PI3K/AKT/GSK-3β and MEK/ERK pathways to activate the transcription factor cycle response element binding protein (CREB) to promote the generation of tyrosine hydroxylase (TH). PDGFs can activate the P38 and JNK MAPK/GSK-3β/β-catenin signaling cascade. They can also activate the PLC/PI3R pathway to further activate the transient receptor potential canonical (TRPC) channel. As a result, Ca2+ elevation is triggered to suppress the GSK3β signal, which further leads to the accumulation of β-serial protein and gene expression related to cell survival. At the same time, elevated Ca2+ can activate the PYK2/ERK pathway, resulting in CREB activation.
Paper: Insights Into the Role of Platelet-Derived Growth Factors: Implications for Parkinson’s Disease Pathogenesis and Treatment. Dan Li, et al. Front Aging Neurosci. 2022;14:890509. PMC9283766, F2
Pathway figure: Insights Into the Role of Platelet-Derived Growth Factors: Implications for Parkinson’s Disease Pathogenesis and Treatment
